E3 ubiquitin ligase: Mylip (myosin regulatory light chain interacting protein)
Species: Rattus norvegicus
Database: UbiBrowser, known E3 ligase substrates
Description: E3 family: RING

Substrates (2):
- Ldlr (low density lipoprotein receptor): PMID 22199232
- Mylip (myosin regulatory light chain interacting protein): PMID 22199232
